Curated chemical-gene interactions, Comparative Toxicogenomics Database
Organism: Homo sapiens

Effects on cell and tissue processes:
- Acetylcysteine inhibits the reaction [[the compound analog co-treated with cupric chloride] results in increased positive regulation of cell death], in Hepatocytes, Cell Line, Tumor (PMID 25598309)
- Acetylcysteine inhibits the reaction [[the compound co-treated with cupric chloride] results in increased positive regulation of cell death], in Hepatocytes, Cell Line, Tumor (PMID 25598309)
- [the compound analog co-treated with cupric chloride] results in increased positive regulation of cell death, in Hepatocytes, Cell Line, Tumor (PMID 25598309)
- [the compound co-treated with cupric chloride] results in increased positive regulation of cell death, in Hepatocytes, Cell Line, Tumor (PMID 25598309)

Compound: obatoclax (MeSH C520962)
